Membrane Lipid Metabolism in Salmonella enterica subsp. enterica serovar Typhimurium str. LT2
Subsystem of OptFlux repository model iRR1083, a genome-scale metabolic model of Salmonella enterica subsp. enterica serovar Typhimurium str. LT2. It holds 30 reactions and 22 genes.

1. Fatty acid oxidation tetradecanoate (FAO1)
   ATP + 7 CoA + 6 FAD + 6 H2O + 6 NAD+ + tetradecanoate C140 → 7 Acetyl CoA + AMP + 6 FADH2 + 6 H + 6 Nicotinamide adenine dinucleotide reduced + Diphosphate  (cytosol)
   Genes: (yafH and yfcY and yfcX and ydiD) or (fadA and fadB and fadD and yafH)

2. acetyl CoA carboxylase (ACCOACr), EC 6.4.1.2
   Acetyl CoA + ATP + Bicarbonate ⇌ ADP + H + Malonyl CoA + Phosphate  (cytosol)
   Genes: accA and accD and accB and accC

3. Malonyl CoA ACP transacylase (MCOATA), EC 2.3.1.39
   acyl carrier protein + Malonyl CoA ⇌ CoA + Malonyl acyl carrier protein  (cytosol)
   Genes: fabD

4. Acyl acyl carrier proteinmalonyl acyl carrier protein C acyltransferase decarboxylating (ACMAT1), EC 2.3.1.41
   Acetyl ACP + H + Malonyl acyl carrier protein → acyl carrier protein + Acetoacetyl ACP + CO2  (cytosol)
   Genes: fabB or fabF

5. acyl acyl carrier protein synthetase n C140 (AACPS1), EC 6.2.1.20
   acyl carrier protein + ATP + tetradecanoate C140 → AMP + Myristoyl ACP n C140ACP + Diphosphate  (cytosol)
   Genes: aas

6. acyl acyl carrier protein synthetase (AACPS12)
   acyl carrier protein + ATP + octadecdienoate n C182 → AMP + Octadecynoyl ACP n C182ACP + Diphosphate  (cytosol)
   Genes: aas

7. acyl acyl carrier protein synthetase n C160 (AACPS3), EC 6.2.1.20
   acyl carrier protein + ATP + hexadecanoate n C160 → AMP + Palmitoyl ACP n C160ACP + Diphosphate  (cytosol)
   Genes: aas

8. acyl acyl carrier protein synthetase n C161 (AACPS4), EC 6.2.1.20
   acyl carrier protein + ATP + hexadecenoate n C161 → AMP + Hexadecenoyl ACP n C161ACP + Diphosphate  (cytosol)
   Genes: aas

9. acyl acyl carrier protein synthetase n C181 (AACPS5), EC 6.2.1.20
   acyl carrier protein + ATP + octadecenoate n C181 → AMP + Octadecenoyl ACP n C181ACP + Diphosphate  (cytosol)
   Genes: aas

10. acyl acyl carrier protein synthetase n C180 (AACPS6), EC 6.2.1.20
   acyl carrier protein + ATP + octadecanoate n C180 → AMP + Octadecanoyl ACP n C180ACP + Diphosphate  (cytosol)
   Genes: aas

11. acyl acyl carrier protein synthetase n C120 (AACPS7), EC 6.2.1.
   acyl carrier protein + ATP + dodecanoate C120 → AMP + Dodecanoyl ACP n C120ACP + Diphosphate  (cytosol)
   Genes: aas

12. 3 hydroxy myristoyl ACP synthesis (KAS16)
   Dodecanoyl ACP n C120ACP + 2 H + Malonyl acyl carrier protein + Nicotinamide adenine dinucleotide phosphate reduced → 3R 3 Hydroxytetradecanoyl acyl carrier protein + acyl carrier protein + CO2 + NADP+  (cytosol)
   Genes: (fabB and fabG) or (fabF and fabG)

13. acyl acyl carrier protein synthetase n C184 (AACPS8), EC 6.2.1.20
   acyl carrier protein + ATP + Octadecatetraenoic acid n C184 → AMP + Octadecatetraenoyl ACP n C184ACP + Diphosphate  (cytosol)
   Genes: aas

14. Acetyl CoA ACP transacylase (ACOATA), EC 2.3.1.38
   acyl carrier protein + Acetyl CoA ⇌ Acetyl ACP + CoA  (cytosol)
   Genes: fabH

15. Fatty acid biosynthesis n C120 (C120SN)
   Acetoacetyl ACP + 14 H + 4 Malonyl acyl carrier protein + 10 Nicotinamide adenine dinucleotide phosphate reduced → 4 acyl carrier protein + 4 CO2 + Dodecanoyl ACP n C120ACP + 5 H2O + 10 NADP+  (cytosol)
   Genes: (fabA and fabB and fabG and fabI) or (fabB and fabG and fabI and fabZ) or (fabF and fabG and fabI and fabZ) or (fabA and fabF and fabG and fabI)

16. Fatty acid biosynthesis n C140 (C140SN)
   Acetoacetyl ACP + 17 H + 5 Malonyl acyl carrier protein + 12 Nicotinamide adenine dinucleotide phosphate reduced → 5 acyl carrier protein + 5 CO2 + 6 H2O + Myristoyl ACP n C140ACP + 12 NADP+  (cytosol)
   Genes: (fabA and fabB and fabG and fabI) or (fabB and fabG and fabI and fabZ) or (fabF and fabG and fabI and fabZ) or (fabA and fabF and fabG and fabI)

17. Fatty acid biosynthesis n C160 (C160SN)
   Acetoacetyl ACP + 20 H + 6 Malonyl acyl carrier protein + 14 Nicotinamide adenine dinucleotide phosphate reduced → 6 acyl carrier protein + 6 CO2 + 7 H2O + 14 NADP+ + Palmitoyl ACP n C160ACP  (cytosol)
   Genes: (fabB and fabG and fabI and fabZ) or (fabF and fabG and fabI and fabZ) or (fabA and fabF and fabG and fabI) or (fabA and fabB and fabG and fabI)

18. Fatty acid biosynthesis n C161 (C161SN)
   Acetoacetyl ACP + 19 H + 6 Malonyl acyl carrier protein + 13 Nicotinamide adenine dinucleotide phosphate reduced → 6 acyl carrier protein + 6 CO2 + 7 H2O + Hexadecenoyl ACP n C161ACP + 13 NADP+  (cytosol)
   Genes: fabA and fabB and fabG and fabI and fabZ

19. Fatty acid biosynthesis n C180 (C180SN)
   Acetoacetyl ACP + 23 H + 7 Malonyl acyl carrier protein + 16 Nicotinamide adenine dinucleotide phosphate reduced → 7 acyl carrier protein + 7 CO2 + 8 H2O + 16 NADP+ + Octadecanoyl ACP n C180ACP  (cytosol)
   Genes: fabA and fabB and fabF and fabG and fabI and fabZ

20. Fatty acid biosynthesis n C181 (C181SN)
   Acetoacetyl ACP + 22 H + 7 Malonyl acyl carrier protein + 15 Nicotinamide adenine dinucleotide phosphate reduced → 7 acyl carrier protein + 7 CO2 + 8 H2O + 15 NADP+ + Octadecenoyl ACP n C181ACP  (cytosol)
   Genes: fabA and fabB and fabF and fabG and fabI and fabZ

21. Fatty acid biosynthesis n C182 (C182SN)
   Acetoacetyl ACP + 21 H + 7 Malonyl acyl carrier protein + 14 Nicotinamide adenine dinucleotide phosphate reduced → 7 acyl carrier protein + 7 CO2 + 8 H2O + 14 NADP+ + Octadecynoyl ACP n C182ACP  (cytosol)
   Genes: fabA and fabB and fabF and fabG and fabI and fabZ

22. Fatty acid biosynthesis n C184 (C184SN)
   Acetoacetyl ACP + 19 H + 7 Malonyl acyl carrier protein + 12 Nicotinamide adenine dinucleotide phosphate reduced → 7 acyl carrier protein + 7 CO2 + 8 H2O + 12 NADP+ + Octadecatetraenoyl ACP n C184ACP  (cytosol)
   Genes: fabA and fabB and fabF and fabG and fabI and fabZ

23. b ketoacyl synthase (KAS15), EC 2.3.1.180
   Acetyl CoA + H + Malonyl acyl carrier protein → Acetoacetyl ACP + CO2 + CoA  (cytosol)
   Genes: fabH

24. Malonyl ACP decarboxylase (MACPD), EC 2.3.1, 4.1.1.87
   H + Malonyl acyl carrier protein → Acetyl ACP + CO2  (cytosol)
   Genes: fabB

25. Fatty acid oxidation octadecenoate (FAO10)
   ATP + 9 CoA + 7 FAD + 8 H2O + 8 NAD+ + octadecenoate n C181 → 9 Acetyl CoA + AMP + 7 FADH2 + 8 H + 8 Nicotinamide adenine dinucleotide reduced + Diphosphate  (cytosol)
   Genes: (yafH and yfcY and yfcX and ydiD) or (fadA and fadB and fadD and yafH)

26. Fatty acid oxidation n C160 (FAO2)
   ATP + 8 CoA + 7 FAD + 7 H2O + hexadecanoate n C160 + 7 NAD+ → 8 Acetyl CoA + AMP + 7 FADH2 + 7 H + 7 Nicotinamide adenine dinucleotide reduced + Diphosphate  (cytosol)
   Genes: (yafH and yfcY and yfcX and ydiD) or (fadA and fadB and fadD and yafH)

27. Fatty acid oxidation octadecanoate (FAO3)
   ATP + 9 CoA + 8 FAD + 8 H2O + 8 NAD+ + octadecanoate n C180 → 9 Acetyl CoA + AMP + 8 FADH2 + 8 H + 8 Nicotinamide adenine dinucleotide reduced + Diphosphate  (cytosol)
   Genes: (yafH and yfcY and yfcX and ydiD) or (fadA and fadB and fadD and yafH)

28. Fatty acid oxidation Dodecanoate Lauric Acid C120 (FAO8)
   ATP + 6 CoA + dodecanoate C120 + 5 FAD + 5 H2O + 5 NAD+ → 6 Acetyl CoA + AMP + 5 FADH2 + 5 H + 5 Nicotinamide adenine dinucleotide reduced + Diphosphate  (cytosol)
   Genes: (yafH and yfcY and yfcX and ydiD) or (fadA and fadB and fadD and yafH)

29. Fatty acid oxidation Tricecanoate C130 (FAO9)
   ATP + 6 CoA + 5 FAD + 5 H2O + 5 NAD+ + Tridecanoate → 5 Acetyl CoA + AMP + 5 FADH2 + 5 H + 5 Nicotinamide adenine dinucleotide reduced + Propanoyl CoA + Diphosphate  (cytosol)
   Genes: (yafH and yfcY and yfcX and ydiD) or (fadA and fadB and fadD and yafH)

30. fructose bisphosphate aldolase (FBA), EC 4.1.2.13
   D Fructose 1 6 bisphosphate ⇌ Dihydroxyacetone phosphate + Glyceraldehyde 3 phosphate  (cytosol)
   Genes: fbaB or fba

Genes: aas, accA, accD, accB, accC, fabB, fabF, fabH, fabA, fabG, fabI, fabZ, yafH, yfcY, yfcX, ydiD, fadA, fadB, fadD, fbaB, fba, fabD